Pathway figure: SONFH reveals that BMSC Piezo1 in response to elevated IOP regulates bone vascular homeostasis through CAM-NFAT1 signaling pathway
Paper: The role of Piezo1 in bone marrow stem cells in response to elevated intraosseous pressure on regulating osteogenesis and angiogenesis of steroid-induced osteonecrosis of the femoral head. Zilin Li, et al. J Orthop Translat. 2025 Mar;51(NA). PMC11968285, F7
Automatic matches of the figure's words to Homo sapiens gene names (unchecked): PIEZO1, CXCL12, RUNX2

Caption: A model of SONFH reveals that BMSC Piezo1 in response to elevated IOP regulates bone vascular homeostasis through CAM-NFAT1 signaling pathway. (A) During the development of SONFH, Piezo1 can respond to the increased intraosseous pressure and promote the osteogenesis and vascular potential of bone marrow mesenchymal stem cells through the CAM-NFAT1 signaling pathway in the early stage. (B) Early inhibition of stem cell Piezo1 by injection of GsMTx4 can aggravate the increase in intraosseous pressure and the progression of SONFH through Piezo1-CAM-NFAT1 signaling pathway. Created in https://BioRender.com
